EC 2.7.11.18: myosin-light-chain kinase (BRENDA) (part 8 of 12)

Function (continued):
- physiological function (myosin light chain kinase is required for smooth muscle contraction and regulation of tone in most of the hollow organs of the body. MLCK and the N-terminal 75 residues of MLCK move on actin bundles and stress fibers of smooth muscle cell cytoskeletons by a random one-dimensional diffusion mechanism in a Ca2+/calmodulin- and ATP-dependent manner, modelling, overview. MLCK motion is permitted only if acto-myosin and MLCK-myosin interactions are weak. One-dimensional diffusion of MLCK along actin ensures that diffusion is not rate limiting for phosphorylation, allows MLCK to locate to areas in which myosin is not yet phosphorylated, and allows MLCK to avoid getting stuck on myosins that have already been phosphorylated. Diffusion of MLCK along actin filaments may be an important mechanism for enhancing the rate of smooth muscle myosin phosphorylation in smooth muscle. In the absence of added ATP or Ca2+/calmodulin, the myosin in the stress fibers is dephosphorylated and in a rigor state (no ATP) in which actin and myosin bind strongly); Homo sapiens [Hong 2015]
- physiological function (myosin light chain kinase mediates transcellular intravasation of breast cancer cells through the underlying endothelial cells); Bos taurus [Khuon 2010]
- physiological function (phosphorylation of myosin light chains by myosin light chain kinase activates endothelial contractile elements and results in a rearrangement of the cytoskeleton); Mus musculus [Luh 2009]
- physiological function (phosphorylation of myosin on S19 of the regulatory light chain (also called LC20) activates myosin ATPase activity in the presence of actin, which is necessary and sufficient for muscle contraction. All smooth muscles express two forms of myosin II, SMM (most abundant in adult tissues; includes 4 alternatively spliced variants derived from a single SMM heavy chain gene: 1A, 1B, 2A, and 2B) and NMM (IIA, IIB, and IIC minor). The smooth muscle enzyme prefers the smooth muscle myosin II regulatory light chain to the non-muscle myosin II. Non-muscle myosin IIB may participate in a physiologically relevant pathway for force maintenance in smooth muscle); Gallus gallus [Alcala 2016]
- physiological function (stimulation of vascular smooth muscle cells increases cytosolic Ca2+ concentration as a result of Ca2+ entry from the extracellular space through plasma membrane Ca2+ channels and/or Ca2+ release from intracellular stores via the sarcoplasmic reticulum Ca2+ channels. The increase in Ca2+/calmodulin complex activates myosin light chain kinase (MLCK) triggering contraction, which regulates vasoactivity and blood flow); Rattus norvegicus [Martinsen 2014]
- physiological function (the MYLK gene encodes the multifunctional enzyme, myosin light chain kinase (MLCK), involved in isoform-specific non-muscle and smooth muscle contraction and regulation of vascular permeability during inflammation. Reversible Ser/Thr and Tyr nmMLCK phosphorylation contributes to differential regulation of enzymatic activity and cellular spatial targeting of the kinase. Inhibition of Tyr phosphatase activities results in significant accumulation of pTyr-containing nmMLCK, increased MLC kinase activity, endothelial cell contraction and barrier dysfunction. nmMLCK regulation by reversible Tyr phosphorylation, overview. The N-terminal SH2 and SH3 domain-binding motifs (including an SH2-binding motif containing phosphorylated Y464) regulate nmMLCK interactions with other cytoskeletal regulatory proteins); Homo sapiens [Shen 2015]
- physiological function (the nonmuscle myosin light chain kinase plays a key role in vascular barrier regulation in radiation-induced lung injury); Mus musculus [Wang 2016]
- physiological function the enzyme is essential for the increase in intestinal permeability induced by tumor necrosis factor-alpha; Homo sapiens [Watari 2017]

Expression:
- interferon gamma does not upregulate isoform MLCK1 transcript; Homo sapiens [Pai 2020]
- down-regulated (0.1 nM androgen R1881 causes a progressive decrease in MLCK mRNA levels which decreases by 70% and 90%, respectively, at 24 and 48 h); Homo sapiens [Leveille 2009]
- rebeccamycin mediates reduction in enzyme production (down-regulated); Homo sapiens [Watari 2017]
- tumor necrosis factor-alpha induces an increase in enzyme mRNA expression in intestinal epithelial cells (up-regulated); Homo sapiens [Watari 2017]
- up-regulated (10 ng/ml tumour necrosis factor-alpha causes a significant increase of myosin light chain kinase gene activity, tumour necrosis factor-alpha causes an increase in nuclear factor-kappaB to the nuclear factor-kappaB1 binding motif which presumably leads to the activation of MLCK promoter); Homo sapiens [Ye 2008]
- up-regulated (Lactobacillus rhamnosus alleviates intestinal barrier dysfunction in part by increasing expression of myosin light-chain kinase in vivo); Mus musculus, Homo sapiens [Miyauchi 2009]
- up-regulated (MLCK expression is significantly up-regulated after controlled cortical impact with a maximum 12 h post-injury); Mus musculus [Luh 2009]
- up-regulated (breast cancer cells transiently activate endothelial MLCK at tumor invasion sites); Bos taurus [Khuon 2010]
- up-regulated (expression of myosin light chain kinase protein is rapidly increased by angiotensin II); Rattus norvegicus [Han 2008]
- up-regulated (severe burn injury increases intestinal MLCK protein levels 3.6fold after 2h in animals resuscitated with normal saline); Mus musculus [Costantini 2009]
- up-regulated (the expression level of the splice variant MLCK1 is significantly increased in actively inflamed tissues of the Crohn's disease and ulcerative colitis patient samples. The splice variant MLCK1 is overexpressed in colonic biopsy specimens of inflammatory bowel disease patients. Treatment with low-dose cytokines tumor necrosis factor-like 1A); Homo sapiens [Pai 2020]
- up-regulated (the expression levels of splice variant MLCK2 is significantly increased in actively inflamed tissues of the Crohn's disease and ulcerative colitis patient samples. The splice variant MLCK2 is overexpressed in colonic biopsy specimens of inflammatory bowel disease patients. Treatment with low-dose cytokines tumour necrosis factor-like 1A and interferon gamma upregulates isoform MLCK2 transcript); Homo sapiens [Pai 2020]
- up-regulated (the expression of MLCK is increased in endobronchial biopsies from humans with mild asthma); Homo sapiens [Leguillette 2009]
- up-regulated (thoracic irradiation significantly augments protein expression and enzymatic activity of the nonmuscle isoform of myosin light chain kinase); Mus musculus [Wang 2016]

Localisation:
- isozyme MLCK1 is predominantly located in the perijunctional actomyosin ring in villus enterocytes; Homo sapiens [Clayburgh 2004]
- peripherally in hepatocytes, rarely in cytoplasm; Oryctolagus cuniculus [Zhu 2003]
- subcellular localization study of MLCK in embryonic cardiomyocytes, overview; Gallus gallus [Dudnakova 2006]
- actin cytoskeleton (MLCK and the N-terminal 75 residues of MLCK move on actin bundles and stress fibers of smooth muscle cell cytoskeletons by a random one-dimensional diffusion mechanism, modelling, overview. MLCK motion is permitted only if actomyosin and MLCKmyosin interactions are weak); Homo sapiens [Hong 2015]
- actin filament (F-actin-associated along cellular stress fibres); Bos taurus [Yamazaki 1987]
- actomyosin (associated); Homo sapiens [Hathaway 1979]
- axon; Rattus norvegicus [Tokuoka 2006]
- cytoplasm (exclusively); Mus musculus, Homo sapiens, Rattus norvegicus [Borisov 2008]
- cytoplasm (subcellular localization study); Mus musculus [Chan 2008]
- cytoskeleton; Gallus gallus [Dudnakova 2006, Vilitkevich 2015]
- cytosol; Homo sapiens, Ovis aries [Niggli 2006, Injeti 2008]
- lamellipodium; Homo sapiens [Brown 2010]
- microtubule; Gallus gallus [Vilitkevich 2015]
- microtubule (astral); Lytechinus pictus [Lucero 2006]
- myofibril; Gallus gallus [Dudnakova 2006]
- myofibril (associated); Gallus gallus, Meleagris gallopavo, Bos taurus, Homo sapiens, Rattus norvegicus, Sus scrofa, Oryctolagus cuniculus [Walsh 1982, Adelstein 1981, Adelstein 1982, Conti 1991]
- perinuclear space (isozyme MLCK2); Homo sapiens [Clayburgh 2004]
- sarcoplasm; Oryctolagus cuniculus [Pires 1974, Pires 1977]
- soluble; Bos taurus, Sus scrofa, Rattus norvegicus [Walsh 1979, Bartelt 1987, Higashi 1983, Bissonnette 1989]
- synapse (of lateral amygdala); Rattus norvegicus [Lamprecht 2006]
- synaptic vesicle; Rattus norvegicus [Li 2016]

Source tissue:
- MLCK's are not expressed in leukocytes; Rattus norvegicus [Takashima 2009]
- developmental pattern of obscurin and obscurin-associated kinase expression, overview; Mus musculus, Homo sapiens, Rattus norvegicus [Borisov 2008]
- expression profile of isozyme MLCK1; Homo sapiens [Clayburgh 2004]
- expression profile of isozymes MLCK1 and MLCK2; Homo sapiens [Clayburgh 2004]
- myosin light chain kinase is a ubiquitous Ca2+/calmodulin (CaM)-activated kinase found in smooth, cardiac, and skeletal muscle as well as in mammalian non-muscle cells; Gallus gallus [Alcala 2016]
- myosin light chain kinases in smooth muscle and non-muscle tissues are the same protein; Gallus gallus, Rattus norvegicus, Bos taurus, Oryctolagus cuniculus [Gallagher 1991a]
- non-muscle isozyme; Homo sapiens [Shen 2015]
- nonmuscle isozyme; Homo sapiens [Moitra 2008]
- subcellular localization; Lytechinus pictus [Lucero 2006]
- the human MLCK gene yields multiple nonmuscle MLCK isoforms by alternative splicing of its transcribed mRNA precursor with differential distribution of these isoforms in various human tissues and cells; Homo sapiens [Lazar 1999]
- tissue dependent MLCK expression analysis of 26 inflammatory bowel disease patients; Homo sapiens [Blair 2006]
- tissue distribution analysis, overview; Homo sapiens [Seguchi 2007]
- two isozymes: the endothelial, long or nonmuscle 220-kDa MLCK and a short, smooth muscle 130-kDa MLCK, mechanism of regulation of tissue-specific mylk gene expression, overview; Mus musculus [Herring 2006]
- A7r5 cell (an embryonic thoracic aorta cell line); Rattus norvegicus [Martinsen 2014]
- adrenal medulla (medulla); Bos taurus [Serventi 1986]
- adrenal medulla (not rat); Gallus gallus, Bos taurus, Oryctolagus cuniculus [Gallagher 1991a]
- amygdala (lateral); Rattus norvegicus [Lamprecht 2006]
- aorta; Bos taurus, Gallus gallus, Mus musculus, Rattus norvegicus [Gallagher 1991a, Kudryashov 2004, Horman 2008]
- aorta (thoracic); Bos taurus [Rogers 1989]
- arterial smooth muscle; Mus musculus [Raina 2009]
- artery; Mus musculus [Raina 2009]
- artery (maximal stimulation-induced in situ myosin light chain kinase activity is upregulated in fetal compared to adult ovine carotid arteries); Ovis aries [Injeti 2008]
- artery (small resistance mesenteric artery); Rattus norvegicus [Martinsen 2014]
- atrium; Homo sapiens [Grimm 2005]
- bladder; Ovis aries, Mus musculus [Pato 1991, Mizuno 2008]
- brain; Bos taurus, Sus scrofa, Homo sapiens, Rattus norvegicus, Mus musculus [Bartelt 1987, Conti 1991, Toeroek 1998, Behling-Kelly 2007, Afonso 2007, Tokuoka 2006, Lamprecht 2006, Luh 2009]
- brain (smMLCK expresses in almost every tissue, including brain); Rattus norvegicus [Takashima 2009]
- brain endothelium cell line (a SV40-infected endothelial cell line); Bos taurus [Behling-Kelly 2007]
- breast; Gallus gallus [Fujita 1999]
- breast cancer cell; Homo sapiens [Zhou 2008, Leveille 2009]
- bronchial smooth muscle cell; Mus musculus [Zhang 2010]
- bronchus (endobronchial tissue); Homo sapiens [Leguillette 2009]
- Caco-2 cell; Homo sapiens [Feighery 2008, Ye 2008, Miyauchi 2009, Watari 2017, Pai 2020]
- Caco-2 cell (endothelial cell, 2 isozymes MLCK1 and MLCK2); Homo sapiens [Clayburgh 2004]
- Caco-2/BBe cell (i.e. C2Bbe1 cell); Sus scrofa [Jin 2016]
- CAMA-1 cell; Homo sapiens [Leveille 2009]
- cardiac muscle; Oryctolagus cuniculus, Bos taurus, Homo sapiens, Gallus gallus [Pires 1974, Wolf 1980, Stull 1986, Shimizu 2006, Nakamura 2008]
- cardiac muscle (cMLCK is exclusively expressed in cardic muscle, smMLCK expresses in almost every tissue, including cardiac muscles); Rattus norvegicus [Takashima 2009]
- cardiac muscle (myocardium); Bos taurus [Walsh 1979]
- cardiac myocyte (primary cell culture); Mus musculus, Homo sapiens, Rattus norvegicus [Borisov 2008]
- cardiomyocyte; Mus musculus [Chan 2008, Taniguchi 2015]
- cardiomyocyte (from embryos, in myofibril precursors and sarcomeric Z-lines, co-localization with myosin IIB); Gallus gallus [Dudnakova 2006]
- carotid atherosclerotic plaque (fetal and adult, quantification of the enzyme and its product); Ovis aries [Injeti 2008]
- central nervous system; Bos taurus [Behling-Kelly 2007]
- CMEC/D3 cell (a cerebral microvascular endothelial cell line); Homo sapiens [Afonso 2007]
- colon; Mus musculus, Rattus norvegicus [Feighery 2008]
- colon (epithelium); Homo sapiens [Blair 2006]
- colon (from patients who had not been treated with chemotherapy or radiotherapy, freshlys collected at the time of surgical resection for malignant or non-inflammatory disease); Homo sapiens [Feighery 2008]
- colon (smMLCK expresses in almost every tissue, including colon); Rattus norvegicus [Takashima 2009]
- colorectal adenocarcinoma cell; Homo sapiens [Watari 2017]
- DU-145 cell; Homo sapiens [Leveille 2009]
- egg (at the equator of dividing cells); Lytechinus pictus [Lucero 2006]
- egg (ovulated metaphase II eggs); Mus musculus [McGinnis 2015]
- egg (polarized, arrested in MII); Mus musculus [Deng 2005]
- embryo; Danio rerio [Seguchi 2007, Lou 2015]
- embryo (fibroblasts); Gallus gallus [Shoemaker 1990]
- endothelial cell; Homo sapiens, Bos taurus [Wadgaonkar 2003, Wadgaonkar 2005a, Afonso 2007, Khuon 2010]
- endothelial cell (brain); Bos taurus [Behling-Kelly 2007]
- endothelium; Homo sapiens, Bos taurus [Garcia 1997, Verin 1998, Dudek 2002, Clayburgh 2004]
- endothelium (endothelial isozyme EC MLCK); Homo sapiens [Wadgaonkar 2005b]
- endothelium (specific isozyme); Mus musculus, Homo sapiens [Tinsley 2004]
- enterocyte (well differentiated cells, isozyme MLCK1); Homo sapiens [Clayburgh 2004]
- eosinophil; Homo sapiens [Adachi 2003]
- epithelial cell; Mus musculus [Connell 2006]
- epithelium; Homo sapiens, Mus musculus, Rattus norvegicus [Blair 2006, Feighery 2008]
- fibroblast (from embryo); Gallus gallus [Shoemaker 1990]

References:
[Shoemaker 1990] Shoemaker, M.O.; Lau, W.; Shattuck, R.L.; Kwiatkowski, A.P.; Matrisian, P.E.; Guerra-Santos, L.; Wilson, E.; Lukas, T.J.; Van Eldik, L.J.; Watterson, D.M. Use of DNA sequence and mutant analyses and antisense oligodeoxynucleotides to examine the molecular basis of nonmuscle myosin light chain kinase autoinhibition, calmodulin recognition, and activity (1990), J. Cell Biol., 111, 1107-1125.
[Gallagher 1991a] Gallagher, P.J.; Herring, B.P.; Griffin, S.A.; Stull, J.T. Molecular characterization of a mammalian smooth muscle myosin light chain kinase [published erratum appears in J Biol Chem 1992 May 5;267(13):9450] (1991), J. Biol. Chem., 266, 23936-23944.
[Garcia 1997] Garcia, J.G.N.; Lazar, V.; Gilbert-McClain, L.I.; Gallagher, P.J.; Verin, A.D. Myosin light chain kinase in endothelium: molecular cloning and regulation (1997), Am. J. Respir. Cell Mol. Biol., 16, 489-494.
[Lazar 1999] Lazar, V.; Garcia, J.G. A single human myosin light chain kinase gene (MLCK; MYLK) (1999), Genomics, 57, 256-267.
[Pires 1974] Pires, E.; Perry, S.V.; Thomas, M.A.W. Myosin light-chain kinase, a new enzyme from striated muscle (1974), FEBS Lett., 41, 292-296.
[Pires 1977] Pires, E.M.V.; Perry, S.V. Purification and properties of myosin light-chain kinase from fast skeletal muscle (1977), Biochem. J., 167, 137-146.
[Hathaway 1979] Hathaway, D.R.; Adelstein, R.S. Human platelet myosin light chain kinase requires the calcium-binding protein calmodulin for activity (1979), Proc. Natl. Acad. Sci. USA, 76, 1653-1657.
[Serventi 1986] Serventi, I.M.; Coffee, C.J. Characterization of myosin light-chain kinase from bovine adrenal medulla (1986), Arch. Biochem. Biophys., 245, 379-388.
[Walsh 1982] Walsh, M.P.; Hinkins, S.; Flink, I.L.; Hartshorne, D.J. Bovine stomach myosin light chain kinase: purification, characterization, and comparison with the turkey gizzard enzyme (1982), Biochemistry, 21, 6890-6896.
[Walsh 1979] Walsh, M.P.; Vallet, B.; Autric, F.; Demaille, J.G. Purification and characterization of bovine cardiac calmodulin-dependent myosin light chain kinase (1979), J. Biol. Chem., 254, 12136-12144.
[Wolf 1980] Wolf, H.; Hofmann, F. Purification of myosin light chain kinase from bovine cardiac muscle (1980), Proc. Natl. Acad. Sci. USA, 77, 5852-5855.
[Bartelt 1987] Bartelt, D.C.; Moroney, S.; Wolff, D.J. Purification, characterization and substrate specificity of calmodulin-dependent myosin light-chain kinase from bovine brain (1987), Biochem. J., 247, 747-756.
[Yamazaki 1987] Yamazaki, K.; Itoh, K.; Sobue, K.; Mori, T.; Shibata, N. Purification of caldesmon and myosin light chain (MLC) kinase from arterial smooth muscle: comparisons with gizzard caldesmon and MLC kinase (1987), J. Biochem., 101, 1-9.
[Rogers 1989] Rogers, J.C.; Williams, D.L. Kaempferol inhibits myosin light chain kinase (1989), Biochem. Biophys. Res. Commun., 164, 419-425.
[Pato 1991] Pato, M.D.; Lye, S.J.; Kerc, E. Purification and characterization of pregnant sheep myometrium myosin light chain kinase (1991), Arch. Biochem. Biophys., 287, 24-32.
[Higashi 1983] Higashi, K.; Fukunaga, K.; Matsui, K.; Maeyama, M.; Miyamoto, E. Purification and characterization of myosin light-chain kinase from porcine myometrium and its phosphorylation and modulation by cyclic AMP-dependent protein kinase (1983), Biochim. Biophys. Acta, 747, 232-240.
[Bissonnette 1989] Bissonnette, M.; Kuhn, D.; de Lanerolle, P. Purification and characterization of myosin light-chain kinase from the rat pancreas (1989), Biochem. J., 258, 739-747.
[Adelstein 1981] Adelstein, R.S.; Klee, C.B. Purification and characterization of smooth muscle myosin light chain kinase (1981), J. Biol. Chem., 256, 7501-7509.
[Adelstein 1982] Adelstein, R.S.; Klee, C.B. Purification of smooth muscle myosin light-chain kinase (1982), Methods Enzymol., 85, 298-308.
[Conti 1991] Conti, M.A.; Adelstein, R.S. Purification and properties of myosin light chain kinases (1991), Methods Enzymol., 196, 34-47.
[Stull 1986] Stull, J.T.; Nunnally, M.H.; Michnoff, C.H in Calmoduline-dependent protein kinases (1986), The Enzymes, 3rd. Ed. (Boyer, P. D. , Krebs, E. G. , eds. ), 17, 113-166.
[Verin 1998] Verin, A.D.; Gilbert-McClain, L.I.; Patterson, C.E.; Garcia, J.G.N. Biochemical regulation of the nonmuscle myosin light chain kinase isoform in bovine endothelium (1998), Am. J. Respir. Cell Mol. Biol., 19, 767-776.
[Fujita 1999] Fujita, K.; Ye, L.H.; Sato, M.; Okagaki, T.; Nagamachi, Y.; Kohama, K. Myosin light chain kinase from skeletal muscle regulates an ATP-dependent interaction between actin and myosin by binding to actin (1999), Mol. Cell. Biochem., 190, 85-90.
[Toeroek 1998] Toeroek, K.; Cowley, D.J.; Brandmeier, B.D.; Howell, S.; Aitken, A.; Trentham, D.R. Inhibition of calmodulin-activated smooth-muscle myosin light-chain kinase by calmodulin-binding peptides and fluorescent (phosphodiesterase-activating) calmodulin derivatives (1998), Biochemistry, 37, 6188-6198.
[Dudek 2002] Dudek, S.M.; Birukov, K.G.; Zhan, X.; Garcia, J.G.N. Novel interaction of cortactin with endothelial cell myosin light chain kinase (2002), Biochem. Biophys. Res. Commun., 298, 511-519.
[Grimm 2005] Grimm, M.; Haas, P.; Willipinski-Stapelfeldt, B.; Zimmermann, W.H.; Rau, T.; Pantel, K.; Weyand, M.; Eschenhagen, T. Key role of myosin light chain (MLC) kinase-mediated MLC2a phosphorylation in the alpha 1-adrenergic positive inotropic effect in human atrium (2005), Cardiovasc. Res., 65, 211-220.
[Deng 2005] Deng, M.; Williams, C.J.; Schultz, R.M. Role of MAP kinase and myosin light chain kinase in chromosome-induced development of mouse egg polarity (2005), Dev. Biol., 278, 358-366.
[Kudryashov 2004] Kudryashov, D.S.; Stepanova, O.V.; Vilitkevich, E.L.; Nikonenko, T.A.; Nadezhdina, E.S.; Shanina, N.A.; Lukas, T.J.; Van Eldik, L.J.; Watterson, D.M.; Shirinsky, V.P. Myosin light chain kinase (210 kDa) is a potential cytoskeleton integrator through its unique N-terminal domain (2004), Exp. Cell Res., 298, 407-417.
[Adachi 2003] Adachi, T.; Stafford, S.; Kayaba, H.; Chihara, J.; Alam, R. Myosin light chain kinase mediates eosinophil chemotaxis in a mitogen-activated protein kinase-dependent manner (2003), J. Allergy Clin. Immunol., 111, 113-116.
[Clayburgh 2004] Clayburgh, D.R.; Rosen, S.; Witkowski, E.D.; Wang, F.; Blair, S.; Dudek, S.; Garcia, J.G.; Alverdy, J.C.; Turner, J.R. A differentiation-dependent splice variant of myosin light chain kinase, MLCK1, regulates epithelial tight junction permeability (2004), J. Biol. Chem., 279, 55506-55513.
[Wadgaonkar 2003] Wadgaonkar, R.; Nurmukhambetova, S.; Zaiman, A.L.; Garcia, J.G. Mutation analysis of the non-muscle myosin light chain kinase (MLCK) deletion constructs on CV1 fibroblast contractile activity and proliferation (2003), J. Cell. Biochem., 88, 623-634.
[Wadgaonkar 2005a] Wadgaonkar, R.; Linz-McGillem, L.; Zaiman, A.L.; Garcia, J.G. Endothelial cell myosin light chain kinase (MLCK) regulates TNFalpha-induced NFkappaB activity (2005), J. Cell. Biochem., 94, 351-364.
[Wadgaonkar 2005b] Wadgaonkar, R.; Dudek, S.M.; Zaiman, A.L.; Linz-McGillem, L.; Verin, A.D.; Nurmukhambetova, S.; Romer, L.H.; Garcia, J.G. Intracellular interaction of myosin light chain kinase with macrophage migration inhibition factor (MIF) in endothelium (2005), J. Cell. Biochem., 95, 849-858.
[Tinsley 2004] Tinsley, J.H.; Yuan, S.Y.; Wilson, E. Isoform-specific knockout of endothelial myosin light chain kinase: closing the gap on inflammatory lung disease (2004), Trends Pharmacol. Sci., 25, 64-66.
[Zhu 2003] Zhu, H.Q.; Wang, Y.; Hu, R.L.; Ren, B.; Zhou, Q.; Jiang, Z.K.; Gui, S.Y. Distribution and expression of non-muscle myosin light chain kinase in rabbit livers (2003), World J. Gastroenterol., 9, 2715-2719.
[Herring 2006] Herring, B.P.; El-Mounayri, O.; Gallagher, P.J.; Yin, F.; Zhou, J. Regulation of and telokin expression in smooth muscle tissues (2006), Am. J. Physiol., 291, C817-C827.
[Niggli 2006] Niggli, V.; Schmid, M.; Nievergelt, A. Differential roles of Rho-kinase and myosin light chain kinase in regulating shape, adhesion, and migration of HT1080 fibrosarcoma cells (2006), Biochem. Biophys. Res. Commun., 343, 602-608.
[Dudnakova 2006] Dudnakova, T.V.; Stepanova, O.V.; Dergilev, K.V.; Chadin, A.V.; Shekhonin, B.V.; Watterson, D.M.; Shirinsky, V.P. Myosin light chain kinase colocalizes with nonmuscle myosin IIB in myofibril precursors and sarcomeric Z-lines of cardiomyocytes (2006), Cell Motil. Cytoskeleton, 63, 375-383.
[Behling-Kelly 2007] Behling-Kelly, E.; McClenahan, D.; Kim, K.S.; Czuprynski, C.J. Viable "Haemophilus somnus" induces myosin light-chain kinase-dependent decrease in brain endothelial cell monolayer resistance (2007), Infect. Immun., 75, 4572-4581.
[Connell 2006] Connell, L.E.; Helfman, D.M. Myosin light chain kinase plays a role in the regulation of epithelial cell survival (2006), J. Cell Sci., 119, 2269-2281.
[Seguchi 2007] Seguchi, O.; Takashima, S.; Yamazaki, S.; Asakura, M.; Asano, Y.; Shintani, Y.; Wakeno, M.; Minamino, T.; Kondo, H.; Furukawa, H.; Nakamaru, K.; Naito, A.; Takahashi, T.; Ohtsuka, T.; Kawakami, K.; Isomura, T.; Kitamura, S.; Tomoike, H.; Mochizuki, N.; Kitakaze, M. A cardiac myosin light chain kinase regulates sarcomere assembly in the vertebrate heart (2007), J. Clin. Invest., 117, 2812-2824.
[Afonso 2007] Afonso, P.V.; Ozden, S.; Prevost, M.C.; Schmitt, C.; Seilhean, D.; Weksler, B.; Couraud, P.O.; Gessain, A.; Romero, I.A.; Ceccaldi, P.E. Human blood-brain barrier disruption by retroviral-infected lymphocytes: role of myosin light chain kinase in endothelial tight-junction disorganization (2007), J. Immunol., 179, 2576-2583.
[Tokuoka 2006] Tokuoka, H.; Goda, Y. Myosin light chain kinase is not a regulator of synaptic vesicle trafficking during repetitive exocytosis in cultured hippocampal neurons (2006), J. Neurosci., 26, 11606-11614.
[Shimizu 2006] Shimizu, S.; Yoshida, T.; Wakamori, M.; Ishii, M.; Okada, T.; Takahashi, M.; Seto, M.; Sakurada, K.; Kiuchi, Y.; Mori, Y. Ca2+-calmodulin-dependent myosin light chain kinase is essential for activation of TRPC5 channels expressed in HEK293 cells (2006), J. Physiol., 570, 219-235.
[Blair 2006] Blair, S.A.; Kane, S.V.; Clayburgh, D.R.; Turner, J.R. Epithelial myosin light chain kinase expression and activity are upregulated in inflammatory bowel disease (2006), Lab. Invest., 86, 191-201.
[Lucero 2006] Lucero, A.; Stack, C.; Bresnick, A.R.; Shuster, C.B. A global, myosin light chain kinase-dependent increase in myosin II contractility accompanies the metaphase-anaphase transition in sea urchin eggs (2006), Mol. Biol. Cell, 17, 4093-4104.
[Lamprecht 2006] Lamprecht, R.; Margulies, D.S.; Farb, C.R.; Hou, M.; Johnson, L.R.; LeDoux, J.E. Myosin light chain kinase regulates synaptic plasticity and fear learning in the lateral amygdala (2006), Neuroscience, 139, 821-829.
[Mizuno 2008] Mizuno, Y.; Isotani, E.; Huang, J.; Ding, H.; Stull, J.T.; Kamm, K.E. Myosin light chain kinase activation and calcium sensitization in smooth muscle in vivo (2008), Am. J. Physiol. Cell Physiol., 295, C358-C364.
[Injeti 2008] Injeti, E.R.; Sandoval, R.J.; Williams, J.M.; Smolensky, A.V.; Ford, L.E.; Pearce, W.J. Maximal stimulation-induced in situ myosin light chain kinase activity is upregulated in fetal compared to adult ovine carotid arteries (2008), Am. J. Physiol. Heart Circ. Physiol., 295, H2289-H2298.
[Nakamura 2008] Nakamura, A.; Xie, C.; Zhang, Y.; Gao, Y.; Wang, H.H.; Ye, L.H.; Kishi, H.; Okagaki, T.; Yoshiyama, S.; Hayakawa, K.; Ishikawa, R.; Kohama, K. Role of non-kinase activity of myosin light-chain kinase in regulating smooth muscle contraction, a review dedicated to Dr. Setsuro Ebashi (2008), Biochem. Biophys. Res. Commun., 369, 135-143.
[Zhou 2008] Zhou, X.; Liu, Y.; You, J.; Zhang, H.; Zhang, X.; Ye, L. Myosin light-chain kinase contributes to the proliferation and migration of breast cancer cells through cross-talk with activated ERK1/2 (2008), Cancer Lett., 270, 312-327.
[Chan 2008] Chan, J.Y.; Takeda, M.; Briggs, L.E.; Graham, M.L.; Lu, J.T.; Horikoshi, N.; Weinberg, E.O.; Aoki, H.; Sato, N.; Chien, K.R.; Kasahara, H. Identification of cardiac-specific myosin light chain kinase (2008), Circ. Res., 102, 571-580.
[Horman 2008] Horman, S.; Morel, N.; Vertommen, D.; Hussain, N.; Neumann, D.; Beauloye, C.; El Najjar, N.; Forcet, C.; Viollet, B.; Walsh, M.P.; Hue, L.; Rider, M.H. AMP-activated protein kinase phosphorylates and desensitizes smooth muscle myosin light chain kinase (2008), J. Biol. Chem., 283, 18505-18512.
[Borisov 2008] Borisov, A.B.; Raeker, M.O.; Russell, M.W. Developmental expression and differential cellular localization of obscurin and obscurin-associated kinase in cardiac muscle cells (2008), J. Cell. Biochem., 103, 1621-1635.
[Feighery 2008] Feighery, L.M.; Cochrane, S.W.; Quinn, T.; Baird, A.W.; OToole, D.; Owens, S.E.; ODonoghue, D.; Mrsny, R.J.; Brayden, D.J. Myosin light chain kinase inhibition: correction of increased intestinal epithelial permeability in vitro (2008), Pharm. Res., 25, 1377-1386.
[Moitra 2008] Moitra, J.; Evenoski, C.; Sammani, S.; Wadgaonkar, R.; Turner, J.R.; Ma, S.F.; Garcia, J.G. A transgenic mouse with vascular endothelial over-expression of the non-muscle myosin light chain kinase-2 isoform is susceptible to inflammatory lung injury: role of sexual dimorphism and age (2008), Transl. Res., 151, 141-153.
[Han 2008] Han, Y.J.; Hu, W.Y.; Piano, M.; de Lanerolle, P. Regulation of myosin light chain kinase expression by angiotensin II in hypertension (2008), Am. J. Hypertens., 21, 860-865.
[Leguillette 2009] Leguillette, R.; Laviolette, M.; Bergeron, C.; Zitouni, N.; Kogut, P.; Solway, J.; Kachmar, L.; Hamid, Q.; Lauzon, A.M. Myosin, transgelin, and myosin light chain kinase: expression and function in asthma (2009), Am. J. Respir. Crit. Care Med., 179, 194-204.
[Takashima 2009] Takashima, S. Phosphorylation of myosin regulatory light chain by myosin light chain kinase, and muscle contraction (2009), Circ. J., 73, 208-213.
[Zhang 2010] Zhang, W.C.; Peng, Y.J.; Zhang, G.S.; He, W.Q.; Qiao, Y.N.; Dong, Y.Y.; Gao, Y.Q.; Chen, C.; Zhang, C.H.; Li, W.; Shen, H.H.; Ning, W.; Kamm, K.E.; Stull, J.T.; Gao, X.; Zhu, M.S. Myosin light chain kinase is necessary for tonic airway smooth muscle contraction (2010), J. Biol. Chem., 285, 5522-5531.
[Khuon 2010] Khuon, S.; Liang, L.; Dettman, R.W.; Sporn, P.H.; Wysolmerski, R.B.; Chew, T.L. Myosin light chain kinase mediates transcellular intravasation of breast cancer cells through the underlying endothelial cells: a three-dimensional FRET study (2010), J. Cell Sci., 123, 431-440.
[Ye 2008] Ye, D.; Ma, T.Y. Cellular and molecular mechanisms that mediate basal and tumour necrosis factor-alpha-induced regulation of myosin light chain kinase gene activity (2008), J. Cell. Mol. Med., 12, 1331-1346.
[Miyauchi 2009] Miyauchi, E.; Morita, H.; Tanabe, S. Lactobacillus rhamnosus alleviates intestinal barrier dysfunction in part by increasing expression of zonula occludens-1 and myosin light-chain kinase in vivo (2009), J. Dairy Sci., 92, 2400-2408.
[Luh 2009] Luh, C.; Kuhlmann, C.R.; Ackermann, B.; Timaru-Kast, R.; Luhmann, H.J.; Behl, C.; Werner, C.; Engelhard, K.; Thal, S.C. Inhibition of myosin light chain kinase reduces brain edema formation after traumatic brain injury (2009), J. Neurochem., 112, 1015-1025.
[Raina 2009] Raina, H.; Zacharia, J.; Li, M.; Wier, W.G. Activation by Ca2+/calmodulin of an exogenous myosin light chain kinase in mouse arteries (2009), J. Physiol., 587, 2599-2612.
[Leveille 2009] Leveille, N.; Fournier, A.; Labrie, C. Androgens down-regulate myosin light chain kinase in human prostate cancer cells (2009), J. Steroid Biochem. Mol. Biol., 114, 174-179.
[Costantini 2009] Costantini, T.W.; Loomis, W.H.; Putnam, J.G.; Kroll, L.; Eliceiri, B.P.; Baird, A.; Bansal, V.; Coimbra, R. Pentoxifylline modulates intestinal tight junction signaling after burn injury: effects on myosin light chain kinase (2009), J. Trauma, 66, 17-24.
[Brown 2010] Brown, M.; Adyshev, D.; Bindokas, V.; Moitra, J.; Garcia, J.G.; Dudek, S.M. Quantitative distribution and colocalization of non-muscle myosin light chain kinase isoforms and cortactin in human lung endothelium (2010), Microvasc. Res., 80, 75-88.
[Jin 2016] Jin, Y.; Blikslager, A.T. Myosin light chain kinase mediates intestinal barrier dysfunction via occludin endocytosis during anoxia/reoxygenation injury (2016), Am. J. Physiol. Cell Physiol., 311, C996-C1004.
[Vilitkevich 2015] Vilitkevich, E.L.; Khapchaev, A.Y.; Kudryashov, D.S.; Nikashin, A.V.; Schavocky, J.P.; Lukas, T.J.; Watterson, D.M.; Shirinsky, V.P. Phosphorylation regulates interaction of 210-kDa myosin light chain kinase N-terminal domain with actin cytoskeleton (2015), Biochemistry (Moscow), 80, 1288-1297.
[McGinnis 2015] McGinnis, L.A.; Lee, H.J.; Robinson, D.N.; Evans, J.P. MAPK3/1 (ERK1/2) and myosin light chain kinase in mammalian eggs affect myosin-II function and regulate the metaphase II state in a calcium- and zinc-dependent manner (2015), Biol. Reprod., 92, 146.
[Alcala 2016] Alcala, D.B.; Haldeman, B.D.; Brizendine, R.K.; Krenc, A.K.; Baker, J.E.; Rock, R.S.; Cremo, C.R. Myosin light chain kinase steady-state kinetics: comparison of smooth muscle myosin II and nonmuscle myosin IIB as substrates (2016), Cell Biochem. Funct., 34, 469-474.
[Martinsen 2014] Martinsen, A.; Dessy, C.; Morel, N. Regulation of calcium channels in smooth muscle: new insights into the role of myosin light chain kinase (2014), Channels, 8, 402-413.
[Lou 2015] Lou, S.S.; Diz-Munoz, A.; Weiner, O.D.; Fletcher, D.A.; Theriot, J.A. Myosin light chain kinase regulates cell polarization independently of membrane tension or Rho kinase (2015), J. Cell Biol., 209, 275-288.
[Hong 2015] Hong, F.; Brizendine, R.K.; Carter, M.S.; Alcala, D.B.; Brown, A.E.; Chattin, A.M.; Haldeman, B.D.; Walsh, M.P.; Facemyer, K.C.; Baker, J.E.; Cremo, C.R. Diffusion of myosin light chain kinase on actin: A mechanism to enhance myosin phosphorylation rates in smooth muscle (2015), J. Gen. Physiol., 146, 267-280.
[Li 2016] Li, L.; Wu, X.; Yue, H.Y.; Zhu, Y.C.; Xu, J. Myosin light chain kinase facilitates endocytosis of synaptic vesicles at hippocampal boutons (2016), J. Neurochem., 138, 60-73.
[Shen 2015] Shen, K.; Ramirez, B.; Mapes, B.; Shen, G.R.; Gokhale, V.; Brown, M.E.; Santarsiero, B.; Ishii, Y.; Dudek, S.M.; Wang, T.; Garcia, J.G. Structure-function analysis of the non-muscle myosin light chain kinase (nmMLCK) isoform by NMR spectroscopy and molecular modeling: influence of MYLK variants (2015), PLoS ONE, 10, e0130515.
[Taniguchi 2015] Taniguchi, M.; Okamoto, R.; Ito, M.; Goto, I.; Fujita, S.; Konishi, K.; Mizutani, H.; Dohi, K.; Hartshorne, D.J.; Itoh, T. New isoform of cardiac myosin light chain kinase and the role of cardiac myosin phosphorylation in alpha1-adrenoceptor mediated inotropic response (2015), PLoS ONE, 10, e0141130.
[Watari 2017] Watari, A.; Sakamoto, Y.; Hisaie, K.; Iwamoto, K.; Fueta, M.; Yagi, K.; Kondoh, M. Rebeccamycin attenuates TNF-alpha-induced intestinal epithelial barrier dysfunction by inhibiting myosin light chain kinase production (2017), Cell. Physiol. Biochem., 41, 1924-1934 .
[Pai 2020] Pai, Y.C.; Weng, L.T.; Wei, S.C.; Wu, L.L.; Shih, D.Q.; Targan, S.R.; Turner, J.R.; Yu, L.C. Gut microbial transcytosis induced by tumor necrosis factor-like 1A-dependent activation of a myosin light chain kinase splice variant contributes to inflammatory bowel disease (2020), J. Crohns Colitis, 2021, 258-272 .
[Wang 2016] Wang, T.; Mathew, B.; Wu, X.; Shimizu, Y.; Rizzo, A.N.; Dudek, S.M.; Weichselbaum, R.R.; Jacobson, J.R.; Hecker, L.; Garcia, J.G. Nonmuscle myosin light chain kinase activity modulates radiation-induced lung injury (2016), Pulm. Circ., 6, 234-239 .